Crotonyl-ACPs (cpd26755) in ModelSEED biochemistry

formula C15H26N2O8PRS, charge -2; SMILES *[NH2+][C@@H](COP(=O)([O-])OCC(C)(C)[C@@H](O)C(=O)NCCC(=O)NCCSC(=O)/C=C/C)C(*)=O

Synonyms: O-(S-2E-butenoylpantetheine-4'-phosphoryl)-L-serine residue; O-[S-(2E)-but-2-enoylpantetheine-4'-phosphoryl]-L-serine(1-) residue; O-[S-(2E)-butenoylpantetheine-4'-phosphoryl]-L-serine(1-) residue; a (2E)-but-2-enoyl-[acp]; a but-2-enoyl-[acp]; a crotonyl-[acp]; a trans-but-2-enoyl-[acp]

MetaCyc Crotonyl-ACPs; ChEBI 78453

Formed in:
- Beta-3-hydroxybutyryl-ACPs <=> H2O + Crotonyl-ACPs (rxn18935, EC 4.2.1.58)
Consumed in:
- NADPH + H+ + Crotonyl-ACPs <=> NADP + Butyryl-ACP (rxn25638, EC 1.3.1.39)
- NADH + H+ + Crotonyl-ACPs <=> NAD + Butyryl-ACP (rxn25743, EC 1.3.1.9)